MNXR101181: Lysophospholipase L2 (acyltransferase, 2-acyl-glycerophosphoglycerol, n-C18:0)

Reaction: sn-glycero-3-phospho-(1'-rac-glycerol) (MNXM1106891) + Acyl phosphatidylglycerol (n-C18:0) (MNXM735480) = 2-Acyl-sn-glycero-3-phosphoglycerol (n-C18:0) (MNXM729358) + distearoyl phosphatidylglycerol (MNXM737492)
Not balanced or not checked.

The same reaction in each source database:
- BiGG LPLIPAL2ATG180 (Lysophospholipase L2 (acyltransferase, 2-acyl-glycerophosphoglycerol, n-C18:0)): Acyl phosphatidylglycerol (n-C18:0) + Glycerophosphoglycerol = 2-Acyl-sn-glycero-3-phosphoglycerol (n-C18:0) + Phosphatidylglycerol (dioctadecanoyl, n-C18:0)
